One subsystem of iJB785, a genome-scale metabolic model of Synechococcus elongatus PCC 7942: 16 reactions and 10 genes.

reaction | equation | compartment | EC | gene rule | PMID
Geranylgeranyl-diphosphate geranylgeranyl-diphosphate geranylgeranyltransferase | 2 Geranylgeranyl diphosphate -> Diphosphate + Prephytoene diphosphate | cytosol | 2.5.1.99, 2.5.1.32 | SYNPCC7942_RS10060 | -
Prephytoene diphosphate geranylgeranyl-diphosphategeranylgeranyltransferase | Prephytoene diphosphate -> All-trans-Phytoene + Diphosphate | cytosol | - | SYNPCC7942_RS10060 | -
Phytoene dehydrogenase | NADP+ + All-trans-Phytoene -> H+ + NADPH + All-trans-Phytofluene | cytosol | - | SYNPCC7942_RS10055 | -
Phytofluene dehydrogenase | NADP+ + All-trans-Phytofluene -> H+ + NADPH + Zeta-Carotene | cytosol | - | SYNPCC7942_RS10055 | -
Zeta-carotene desaturase | H+ + NADPH + O2 + Zeta-Carotene -> 2 H2O + NADP+ + Neurosporene | cytosol | - | SYNPCC7942_RS07730 | -
Zeta-carotene desaturase(2) | H+ + NADPH + Neurosporene + O2 -> 2 H2O + Lycopene + NADP+ | cytosol | - | SYNPCC7942_RS07730 and SYNPCC7942_RS06385 | -
Lycopene cyclase | Lycopene <-> Gamma-Carotene | cytosol | 5.5.1.19 | SYNPCC7942_RS10460 | -
Gamma carotene bcyclase | Gamma-Carotene <-> Beta-Carotene | cytosol | 5.5.1.19 | SYNPCC7942_RS10460 | -
Beta-carotene hydroxylase | Beta-Carotene + H+ + NADPH + O2 -> Beta-Cryptoxanthin + H2O + NADP+ | cytosol | - | SYNPCC7942_RS12395 | -
Beta-carotene hydroxylase | Beta-Cryptoxanthin + H+ + NADPH + O2 -> H2O + NADP+ + Zeaxanthin | cytosol | - | SYNPCC7942_RS12395 | -
Zeaxanthin hydroxylase (caloxanthin forming) | H+ + NADPH + O2 + Zeaxanthin -> Caloxanthin + H2O + NADP+ | cytosol | - | SYNPCC7942_RS03485 | -
Caloxanthin hydroxylase (nostoxanthin forming) | Caloxanthin + H+ + NADPH + O2 -> H2O + NADP+ + Nostoxanthin | cytosol | - | SYNPCC7942_RS03485 | -
15-cis-phytoene:plastoquinone oxidoreductase | All-trans-Phytoene [cytosol] + 2 Plastoquinone [thylakoid membrane] -> 2 Plastoquinol [thylakoid membrane] + 9,15,9-tricis-zeta-Carotene [cytosol] | several | - | SYNPCC7942_RS10055 | -
9,15,9-tricis-zeta-carotene cis-trans-isomerase | 9,15,9-tricis-zeta-Carotene -> 9,9-dicis-zeta-Carotene | cytosol | - | SYNPCC7942_RS10035 | -
7,9,9-tricis-neurosporene:quinone oxidoreductase | 9,9-dicis-zeta-Carotene [cytosol] + 2 Plastoquinone [thylakoid membrane] -> 2 Plastoquinol [thylakoid membrane] + 7,9,7,9-tetracis-Lycopene [cytosol] | several | - | SYNPCC7942_RS07730 | -
7,9,7,9-tetracis-lycopene cis-trans-isomerase | 7,9,7,9-tetracis-Lycopene -> Lycopene | cytosol | - | SYNPCC7942_RS06385 or SYNPCC7942_RS08770 or SYNPCC7942_RS04985 | -

Subsystem: Carotenoid biosynthesis